difenacoum
Mus musculus, Comparative Toxicogenomics Database, MeSH C012903

Interactions in context:
- VKORC1 protein polymorphism results in decreased susceptibility to difenacoum (PMID 27117082)
